Pathway figure: Go functional enrichment and illustration of over-represented KEGG pathways of DEGs in the WT strain and ∆BbSlt2 amended with heat stress
Paper: MAPK Pathways Coordinate Stress Adaptation by Mobilizing Specialized Gene Modules in Entomopathogenic Fungus Beauveria bassiana. Shuaishuai Huang, et al. J Fungi (Basel). 2025 Dec;11(12). PMC12734328, F7
Possible Homo sapiens genes, matched automatically to the figure's text: POLE, HT, MT-TA

Caption: Go functional enrichment and illustration of over-represented KEGG pathways of DEGs in the WT strain and ∆BbSlt2 amended with heat stress. Go annotation of DEGs in ∆BbSlt2 as compared to the WT parent under 12 h (A) or 30 min (B) of osmotic stress when normalized to non-stress conditions. (C,D) Relative expression of DEGs in the fatty acid metabolism pathway under 30 min and 12 h sorbitol stress treatment, respectively. (E) Relative expression of DEGs in Val/leu/Ile degradation under 12 h sorbitol stress when compared to non-stress conditions. Annotations of expression and gene IDs are the same as in Figure 6
